GPR68: pathway-derived functional interactions
Reactome functional interaction network. Organism: Homo sapiens.

- GPR68 is acted on by [catalysis, shared input] CYSLTR1, CYSLTR2.
- GPR68 is functionally linked, without direction, to [same complex, shared input] GNA11, GNA14, GNA15, GNAQ, GNB1, GNG2.